MNXR192076: D-Galactose:NADP+ 1-oxidoreductase

Reaction: alpha-D-galactose + NADP(+) = H(+) + D-galactono-1,5-lactone + NADPH
Mass and charge balanced.
EC numbers: 1.1.1.120 (galactose 1-dehydrogenase (NADP(+)))

The same reaction in each source database:
- ModelSEED rxn15129 (D-Galactose:NADP+ 1-oxidoreductase; R01096): NADP + alpha-D-Galactose = NADPH + H+ + D-Galactono-1,5-lactone
